# Prasinovirus putative VV A18 helicase
KEGG ortholog K26920
